Complex: NCOA3-RARB complex
Species: Homo sapiens
Database: CORUM
Functions: nucleus
Drugs: Using one-hybrid experiments, it was shown that tretinoin (all-trans retinoic acid; atRA; T-RA) increases formation of the NCOA3-RARB complex (PMID: 9267036)
Cell line: in vitro
Purification: transcriptional complementation assay
Reference: PMID 9267036

Subunits (2):
- RARB (retinoic acid receptor beta): Retinoic acid receptor beta
- NCOA3 (nuclear receptor coactivator 3): Nuclear receptor coactivator 3
